# Colicin I receptor (cirA, b2155, UniProt P17315)

Organism: Escherichia coli K-12 MG1655
Location: Cell outer membrane
General function: Involved in receptor activity
Specific function: Not yet known. Postulated to participate in iron transport. Outer membrane receptor for colicins IA and IB

## Metabolites
ferric 2,3-dihydroxybenzoylserine; Hydrogen ion

## Gene Ontology
Component: cell part; membrane
Function: molecular transducer activity; receptor activity; signal transducer activity; transporter activity
Process: establishment of localization; transport

## References
PMID 9278503, PMID 2160948, PMID 3316180, PMID 16738553, PMID 2644220, PMID 1315732